Causal activity model. Organism: Danio rerio.

1. activity of ar [PMID 29228103]
   is causally upstream of or within spermatogenesis [PMID 29228103]

Gene products: ar

Model: ZDB-PUB-171212-12 androgen receptor and spermatogenesis